Relations of Homo sapiens CP in Recon X, through Pathway Commons
These relations were computed from reaction records, so a cited paper may support only one of the underlying steps.

CP catalyses a step that follows the step catalysed by CYBRD1 [PMID 2154449, 7708681, 7820540, 8641692, 8789443, 9162052 and 7 more]; SLC40A1 [PMID 2154449, 9162052, 9722559, 16405854].
CP catalyses a step that precedes the step catalysed by CYBRD1 [PMID 2154449, 9162052, 9722559, 11230685, 12755454, 16405854]; SLC11A2 [PMID 2154449, 9162052, 9722559, 15459009, 15692071, 16160008 and 5 more].
CP controls consumption of iron(2+) [PMID 2154449, 7708681, 7820540, 8641692, 8789443, 9162052 and 9 more]; iron(3+) [PMID 2154449, 9162052, 9722559, 16405854].
CP controls production of iron(2+) [PMID 2154449, 9162052, 9722559, 16405854]; iron(3+) [PMID 2154449, 9162052, 9722559, 12177070, 16274220, 16405854].